MNXR194118: reaction in the MetaNetX namespace

Reaction: 1-hexadecanoyl-sn-glycero-3-phosphocholine + 1-O-hexadecyl-sn-glycero-3-phosphocholine = sn-glycerol 3-phosphocholine + 1-O-hexadecyl-2-hexadecanoyl-sn-glycero-3-phosphocholine
Mass and charge balanced.
Compounds:
- 1-hexadecanoyl-sn-glycero-3-phosphocholine (MNXM1107742; chebi:72998), C24H50NO7P, charge 0, SMILES CCCCCCCCCCCCCCCC(=O)OC[C@@H](O)COP(=O)([O-])OCC[N+](C)(C)C
- 1-O-hexadecyl-sn-glycero-3-phosphocholine (MNXM60417; chebi:64496), C24H52NO6P, charge 0, SMILES CCCCCCCCCCCCCCCCOC[C@@H](O)COP(=O)([O-])OCC[N+](C)(C)C
- sn-glycerol 3-phosphocholine (MNXM1369256; chebi:16870), C8H20NO6P, charge 0, SMILES C[N+](C)(C)CCOP(=O)([O-])OC[C@H](O)CO
- 1-O-hexadecyl-2-hexadecanoyl-sn-glycero-3-phosphocholine (MNXM70796; chebi:72744), C40H82NO7P, charge 0, SMILES CCCCCCCCCCCCCCCCOC[C@H](COP(=O)([O-])OCC[N+](C)(C)C)OC(=O)CCCCCCCCCCCCCCC

The same reaction in each source database:
- Rhea 63656: 1-O-hexadecyl-sn-glycero-3-phosphocholine + 1-hexadecanoyl-sn-glycero-3-phosphocholine = 1-O-hexadecyl-2-hexadecanoyl-sn-glycero-3-phosphocholine + sn-glycerol 3-phosphocholine
